SBML model, repository egonw/lipidmaps-wp-curation: WP4351

Publication: PMID 20923771

This pathway is inspired by the Lipidmaps>Omega-9 and other fatty acids [https://lipidmaps.org/resources/pathways/vanted.php]. Omega-9 FAs (Fatty acids) are fats which can be obtained from diet, but also produced endogenously. These lipids are monounsaturated (indicating one double bonds in the lipid tail).The position of the double bond is counted from the tail end of the lipid chain. This pathway also indicated saturated fats (without a double bond), such as stearic acid, arachidic acid etc.
[Complex:cf18f] Empty element is invalid [Complex:cea0c] Empty element is invalid [Complex:b19bb] Empty element is invalid [Complex:b1cd3] Empty element is invalid [Complex:bae16] Empty element is invalid [Complex:b256f] Empty element is invalid


Species
- Elovl1: symbol species_0; initial 0; GeneID 54325
- CoA(24:1(15Z)): symbol species_1; initial 0
- Acot1: symbol species_2; initial 0; GeneID 26897
- CoA(22:0): symbol species_3; initial 0
- Acot2: symbol species_4; initial 0; GeneID 171210
- CoA(20:0): symbol species_5; initial 0
- Scd2: symbol species_6; initial 0; GeneID 20250
- CoA(20:1(11Z)): symbol species_7; initial 0
- Elovl6: symbol species_8; initial 0; GeneID 170439
- CoA(16:1(9Z)): symbol species_9; initial 0
- Palmitic acid: symbol species_10; initial 0
- Fads1: symbol species_11; initial 0; GeneID 76267
- CoA(20:3(5Z,8Z,11Z)): symbol species_12; initial 0
- Myristic acid: symbol species_13; initial 0
- Acot1: symbol species_14; initial 0; GeneID 26897
- CoA(22:1(13Z)): symbol species_15; initial 0
- Stearic acid: symbol species_16; initial 0
- a6b2c: symbol species_17; initial 0
- dc323: symbol species_18; initial 0
- 16:1(9Z): symbol species_19; initial 0
- Lauric acid: symbol species_20; initial 0
- Behenic acid: symbol species_21; initial 0
- CoA(26:0): symbol species_22; initial 0
- c21cb: symbol species_23; initial 0
- Acsl1: symbol species_24; initial 0; GeneID 14081
- cis-erucic acid: symbol species_25; initial 0; cas 112-86-7. AKA cis-selacholeic acid
- CoA(18:2(6Z,9Z)): symbol species_26; initial 0
- CoA(24:0): symbol species_27; initial 0
- Fads2: symbol species_28; initial 0; GeneID 56473
- CoA(18:0): symbol species_29; initial 0
- Cerotic acid: symbol species_30; initial 0
- Elovl3: symbol species_31; initial 0; GeneID 12686
- Acsl3: symbol species_32; initial 0; GeneID 74205
- 18:2(6Z,9Z): symbol species_33; initial 0
- CoA(18:1(9Z)): symbol species_34; initial 0
- 20:2(8Z,11Z): symbol species_35; initial 0
- Oleic acid: symbol species_36; initial 0
- Elovl2: symbol species_37; initial 0; GeneID 54326
- Elovl5: symbol species_38; initial 0; GeneID 68801
- 20:3(5Z,8Z,11Z): symbol species_39; initial 0
- Arachidic acid: symbol species_40; initial 0
- Lignoceric acid: symbol species_41; initial 0
- Fasn: symbol species_42; initial 0; GeneID 14104
- 24:1(15Z)): symbol species_43; initial 0. AKA cis-selacholeic acid
- CoA(20:2(8Z,11Z)): symbol species_44; initial 0
- CoA(16:0): symbol species_45; initial 0
- Acsl4: symbol species_46; initial 0; GeneID 50790

Reactions
1. ide8d150b2 (biochemical reaction): CoA(16:1(9Z)) => 16:1(9Z)
   catalyst: Acot2
2. id1ee5a55c (biochemical reaction): CoA(20:0) => CoA(22:0)
   catalyst: Elovl3
3. id7022d7fe (biochemical reaction): CoA(20:1(11Z)) => CoA(22:1(13Z))
   catalyst: a6b2c
4. id324dad5c (biochemical reaction): CoA(18:2(6Z,9Z)) => 18:2(6Z,9Z)
5. id3b91fd0 (biochemical reaction): Palmitic acid => CoA(16:0)
   catalyst: c21cb
6. id616835f1 (biochemical reaction): Myristic acid => Palmitic acid
   catalyst: Fasn
7. id11188542 (biochemical reaction): CoA(18:0) => CoA(18:1(9Z))
   catalyst: Scd2
8. ida5c6fa4c (biochemical reaction): CoA(22:1(13Z)) => CoA(24:1(15Z))
   catalyst: a6b2c
9. iddeb85705 (biochemical reaction): CoA(22:0) => Behenic acid
10. id56b210b1 (biochemical reaction): CoA(18:1(9Z)) => CoA(18:2(6Z,9Z))
   catalyst: Fads2
11. id20755215 (biochemical reaction): CoA(24:1(15Z)) => 24:1(15Z))
12. id8cad3b21 (biochemical reaction): CoA(18:2(6Z,9Z)) => CoA(20:2(8Z,11Z))
   catalyst: a6b2c
13. id7bd50cb7 (biochemical reaction): CoA(20:2(8Z,11Z)) => CoA(20:3(5Z,8Z,11Z))
   catalyst: Fads1
14. id5da5d3ea (biochemical reaction): CoA(18:0) => Stearic acid
15. id78313134 (biochemical reaction): CoA(18:1(9Z)) => Oleic acid
16. idbe158483 (biochemical reaction): CoA(16:0) => CoA(18:0)
   catalyst: Elovl6
17. id605d64cc (biochemical reaction): CoA(18:1(9Z)) => CoA(20:1(11Z))
   catalyst: a6b2c
18. id53590b30 (biochemical reaction): CoA(20:0) => Arachidic acid
19. id77129dfb (biochemical reaction): CoA(16:0) => CoA(16:1(9Z))
   catalyst: Scd2
20. e119b (biochemical reaction): CoA(22:1(13Z)) => cis-erucic acid
21. id20862bcb (biochemical reaction): CoA(26:0) => Cerotic acid
22. id63903398 (biochemical reaction): CoA(24:0) => CoA(26:0)
   catalyst: Elovl1
23. id565ca71a (biochemical reaction): CoA(20:2(8Z,11Z)) => 20:2(8Z,11Z)
24. id2c4707dd (biochemical reaction): CoA(24:0) => Lignoceric acid
25. idf1bdcb43 (biochemical reaction): CoA(20:3(5Z,8Z,11Z)) => 20:3(5Z,8Z,11Z)
   catalyst: Acot1 (species_14)
26. iddf79f2c3 (biochemical reaction): CoA(22:0) => CoA(24:0)
   catalyst: Elovl1
27. id32e4ff6a (biochemical reaction): CoA(18:0) => CoA(20:0)
   catalyst: Elovl3
28. id8da87a18 (biochemical reaction): Lauric acid => Myristic acid
   catalyst: Fasn